4-(4-cyclohexyl-2-methyloxazol-5-yl)-2-fluorobenzenesulfonamide
Homo sapiens, Comparative Toxicogenomics Database, MeSH C110453

4-(4-cyclohexyl-2-methyloxazol-5-yl)-2-fluorobenzenesulfonamide results in decreased activity of protein:
- PTGS2 (PMID 15517878)

Effects on cell and tissue processes:
- 4-(4-cyclohexyl-2-methyloxazol-5-yl)-2-fluorobenzenesulfonamide promotes the reaction [Fluorouracil results in increased apoptotic process], in Urinary Bladder, Cell Line, Tumor (PMID 12442003)
- 4-(4-cyclohexyl-2-methyloxazol-5-yl)-2-fluorobenzenesulfonamide results in increased apoptotic process, in Urinary Bladder, Cell Line, Tumor (PMID 12442003)
- Fluorouracil promotes the reaction [4-(4-cyclohexyl-2-methyloxazol-5-yl)-2-fluorobenzenesulfonamide results in increased apoptotic process], in Urinary Bladder, Cell Line, Tumor (PMID 12442003)
- 4-(4-cyclohexyl-2-methyloxazol-5-yl)-2-fluorobenzenesulfonamide promotes the reaction [Fluorouracil results in decreased cell population proliferation], in Urinary Bladder, Cell Line, Tumor (PMID 12442003)
- 4-(4-cyclohexyl-2-methyloxazol-5-yl)-2-fluorobenzenesulfonamide results in decreased cell population proliferation, in Urinary Bladder, Cell Line, Tumor (PMID 12442003)
- Fluorouracil promotes the reaction [4-(4-cyclohexyl-2-methyloxazol-5-yl)-2-fluorobenzenesulfonamide results in decreased cell population proliferation], in Urinary Bladder, Cell Line, Tumor (PMID 12442003)
